LncRNA BANCR in Human Cancers: An Updated Review
Role of lncRNA BANCR in Human Cancers: An Updated Review. Bashdar Mahmud Hussen, et al. Front Cell Dev Biol. 2021;9:689992. PMC8367322, F1

A schematic diagram of the oncogenic role of lncRNA BANCR in regulating Wnt/β-catenin signaling pathway in pancreatic cancer and retinoblastoma. Accumulating research has figured out that lncRNA BANCR could play a crucial role in triggering the activation of Wnt/β-catenin cascade in several tumor cells through sponging various miRNAs. As an illustration, this lncRNA could elevate pancreatic cancer tumorigenesis through up-regulating expression levels of β-catenin, c-Myc, and cyclinD1 by miR-195-5p/Wnt/β-catenin axis in target cells (). In addition, overexpression of lncRNA BANCR through regulating Wnt/β-catenin pathway could promote cell proliferation, apoptosis, invasion, and migration in retinoblastoma. In fact, this lncRNA via sponging miR-204-3p could have an effective part in enhancing the expression levels of Wnt4, β-catenin, and TCF4 in tumor cells (). Green arrows indicate the up-regulation of target genes modulated via lncRNA BANCR and red arrows depict inhibition of miRNAs regulated by this lncRNA.

Possible Homo sapiens genes, matched automatically to the figure's text: APC, CTNNB1, GSK3B, BANCR, CCND1
